pyrimidine deoxyribonucleotides biosynthesis from CTP
Source: HumanCyc, through Pathway Commons. Organism: Homo sapiens.
The pairs below are inferred automatically from reactions and complexes. Any citations are for those, not for the pair itself.

Network:
- Each of dTTP(4-), dCTP(4-) affects DCTD [PMID 7685356].
- DCTD catalyses a step that precedes the step catalysed by TYMS [PMID 2243092, 2656695, 7642519, 7685356, 8448179, 11278511 and 1 more].
- DTYMK catalyses a step that precedes the step catalysed by NME1, NME2 [PMID 8024690, 8967971, 9924799, 10585400]; NME2P1 [PMID 8024690]; NME3, NME5, NME6, NME7 [PMID 8024690, 8967971, 10585400]; NME4 [PMID 8024690, 8967971, 9098850, 10585400].
- NTPCR catalyses a step that precedes the step catalysed by RRM1, RRM2 [PMID 16376858, 17291528]; RRM2B [PMID 17291528].
- Each of RRM1, RRM2 catalyses a step that precedes the step catalysed by NME1, NME2 [PMID 9924799, 14729598, 16376858]; NME2P1, NME5, NME7 [PMID 16376858]; NME3, NME6 [PMID 14729598, 16376858]; NME4 [PMID 9098850, 9099850, 16376858].
- RRM2B catalyses a step that precedes the step catalysed by NME1, NME2 [PMID 6997299, 7050910, 8483833, 9924799]; NME2P1, NME3, NME5, NME6, NME7; NME4 [PMID 9098850, 9099850].
- TYMS catalyses a step that precedes the step catalysed by DTYMK [PMID 2243092, 2656695, 8024690, 14967037].
- dUMP(2-) is consumed under control of TYMS [PMID 2243092, 2656695, 11278511, 14967037].
- CTP(4-) is consumed under control of NTPCR [PMID 17291528].
- 2'-deoxycytosine 5'-monophosphate(2-) is consumed under control of DCTD [PMID 7642519, 7685356, 8448179].
- CDP(3-) is consumed under control of RRM1, RRM2 [PMID 14729598, 16376858]; RRM2B.
- dTDP(3-) is consumed under control of NME1, NME2 [PMID 1851158, 3026468, 7050910, 8967971, 9488696, 9924799 and 4 more]; NME2P1; NME3, NME5, NME6, NME7 [PMID 8967971, 10585400]; NME4 [PMID 3026468, 8967971, 9098850, 9099850, 9488696, 10585400 and 2 more].
- dCDP(3-) is consumed under control of NME1, NME2 [PMID 1851158, 7050910, 9488696, 9924799, 11277919, 12972261 and 1 more]; NME2P1, NME3, NME5, NME6, NME7; NME4 [PMID 9099850, 9488696, 10799505, 18635542].
- dTMP(2-) is consumed under control of DTYMK [PMID 8024690].
- dUMP(2-) is used to produce dTMP(2-) [PMID 2656695, 11278511].
- CTP(4-) is used to produce CDP(3-) [PMID 131802, 193556, 1810251, 1851158, 2987258, 6091737 and 25 more].
- 2'-deoxycytosine 5'-monophosphate(2-) is used to produce ammonium, dUMP(2-) [PMID 7642519, 7685356, 8448179].
- CDP(3-) is used to produce dCDP(3-) [PMID 14729598].
- dTDP(3-) is used to produce dTTP(4-) [PMID 1320895, 1851158, 3026468, 6097526, 6297538, 7050910 and 9 more].
- dCDP(3-) is used to produce 2'-deoxycytosine 5'-monophosphate(2-) [PMID 40615, 10215863, 10462544, 11912132]; dCTP(4-) [PMID 1851158, 9488696, 10799505, 11277919, 12972261, 13211603 and 1 more].
- dTMP(2-) is used to produce dTDP(3-) [PMID 18469].
- DCTD controls production of ammonium, dUMP(2-) [PMID 7642519, 7685356, 8448179].
- DTYMK controls production of dTDP(3-) [PMID 8024690].
- Each of NME1, NME2 controls production of dTTP(4-) [PMID 1851158, 3026468, 7050910, 8967971, 9488696, 9924799 and 4 more]; dCTP(4-) [PMID 1851158, 9488696, 9924799, 11277919, 12972261, 13211603].
- NME2P1 controls production of dCTP(4-), dTTP(4-).
- Each of NME3, NME5, NME6, NME7 controls production of dTTP(4-) [PMID 8967971, 10585400]; dCTP(4-).
- NME4 controls production of dTTP(4-) [PMID 3026468, 8967971, 9098850, 9099850, 9488696, 10585400 and 2 more]; dCTP(4-) [PMID 9099850, 9488696, 10799505, 18635542].
- NTPCR controls production of CDP(3-) [PMID 17291528].
- Each of RRM1, RRM2 controls production of dCDP(3-) [PMID 14729598, 16376858].
- RRM2B controls production of dCDP(3-).
- TYMS controls production of dTMP(2-) [PMID 2656695, 11278511].
- Found in complexes with one another: RRM1, RRM2 [PMID 14681455, 18997010, 24600515].
- Found in complexes with one another: RRM1, RRM2B [PMID 14681455, 18997010, 24600515].
- Found in complexes with one another: NME1, NME2.

Genes (15): DCTD, DTYMK, NME1, NME2, NME2P1, NME3, NME4, NME5, NME6, NME7, NTPCR, RRM1, RRM2, RRM2B, TYMS
Small molecules (10): 2'-deoxycytosine 5'-monophosphate(2-); CDP(3-); CTP(4-); ammonium; dCDP(3-); dCTP(4-); dTDP(3-); dTMP(2-); dTTP(4-); dUMP(2-)